Peptide chain elongation

Organism: Homo sapiens
Source: Reactome R-HSA-156902

Part of: Eukaryotic Translation Elongation

The mechanism of a peptide bond requires the movement of three protons. First the deprotonation of the ammonium ion generates a reactive amine, allowing a nucleophilic attack on the carbonyl group. This is followed by the loss of a proton from the reaction intermediate, only to be taken up by the oxygen on the leaving group (from the end of the amino acid chain bound to the tRNA in the P-site). The peptide bond formation results in the net loss of one water molecule, leaving a deacylated-tRNA in the P-site, and a nascent polypeptide chain one amino acid larger in the A-site.
For the purpose of illustration, the figures used in the section show one amino acid being added to a peptidyl-tRNA with a growing peptide chain.
Evidence (PubMed): 12297040

Steps in order:

(1) Aminoacyl-tRNA binds to the ribosome at the A-site
Once the correct codon-anticodon match occurs between the mRNA and aa-tRNA, the decoding event triggers GTP hydrolysis on eEF1A. The resulting conformational change releases the aa-tRNA to the A-site, and GDP bound form eEF1A is released from the ribosome.
Insight into the mechanics of this system has been obtained from earlier works with rabbit reticulocytes and the E.coli system.
This process is illustrated below with: an amino acyl-tRNA with an amino acid, a peptidyl-tRNA with a growing peptide and a ribosome with A,P and E sites to accommodate these two forms of tRNA.
80S:Met-tRNAi:mRNA + eEF1A:GTP:aminoacyl-tRNA complex => 80S:aminoacyl tRNA:mRNA:eEF1A:GTP
Compartment: cytosol
Where:
  80S:Met-tRNAi:mRNA = complex of Met-tRNAi, messenger RNA, 80S ribosome
  80S ribosome = complex of 60S ribosomal complex, 40S ribosomal complex
  60S ribosomal complex = complex of RPL29, RPL10A, RPL38, RPL27, RPL23, 5S rRNA (V00589), RPL37, RPL8, RPL34, RPL7, 28S rRNA (M11167), 5.8S rRNA (J01866), RPL3,RPL3L, RPL12, RPL18A, RPL17, RPL14, RPL19, RPL31, RPL24, RPL10,RPL10L, RPL35A, RPL11, RPL9, RPL21, RPL7A, RPL36, RPL6, RPL27A(2-148), RPL32, RPLP1, RPL26,RPL26L1, RPL13A, RPL36A,RPL36AL, RPL23A, RPL5, RPL28, RPL40 (UBA52), RPL18, RPL35, RPL15, RPL37A, RPL4, RPL22,RPL22L1, RPL13, RPL30, RPL41, RPLP0, RPLP2, RPL39,RPL39L
  RPL3,RPL3L = any of RPL3, RPL3L
  RPL10,RPL10L = any of RPL10, RPL10L
  RPL26,RPL26L1 = any of RPL26, RPL26L1
  RPL36A,RPL36AL = any of RPL36A, RPL36AL
  RPL22,RPL22L1 = any of RPL22, RPL22L1
  RPL39,RPL39L = any of RPL39, RPL39L
  40S ribosomal complex = complex of RPS13, RPS14, RPS7, RPS3, RPS20, RPS29, RPS18, RPS26, RPS19, RPS8, RPS12, RPS27A(77-156), RPS15A, RPS21, RPS28, FAU, RPS24, RPS6, RPS25, RPS4X,RPS4Y1,RPS4Y2, RPS9, RPS23, RPS5, RPS17, RPS16, RPS3A, RPS27,RPS27L, 18S rRNA (X03205), RPS15, RPSA, RPS11, RPS10, RPS2(1-293)
  RPS4X,RPS4Y1,RPS4Y2 = any of RPS4X, RPS4Y1, RPS4Y2
  RPS27,RPS27L = any of RPS27, RPS27L
  eEF1A:GTP:aminoacyl-tRNA complex = complex of Aminoacyl-tRNA, eEF1A:GTP
  Aminoacyl-tRNA = any of Ala-tRNA(Ala), Arg-tRNA(Arg), Asn-tRNA(Asn), Asp-tRNA(Asp), Cys-tRNA(Cys), Gln-tRNA(Gln), Glu-tRNA(Glu), Gly-tRNA(Gly), His-tRNA(His), Ile-tRNA(Ile), Leu-tRNA(Leu), Lys-tRNA(Lys), Met-tRNA(Met), Phe-tRNA(Phe), Pro-tRNA(Pro), Ser-tRNA(Ser), Thr-tRNA(Thr), Trp-tRNA(Trp), Tyr-tRNA(Tyr), Val-tRNA(Val)
  eEF1A:GTP = complex of GTP, EEF1A1
  80S:aminoacyl tRNA:mRNA:eEF1A:GTP = complex of 80S:Met-tRNAi:mRNA, eEF1A:GTP:aminoacyl-tRNA complex
Evidence (PubMed): 8722040
Follows, from another pathway: eIF5B:GTP is hydrolyzed and released (in GTP hydrolysis and joining of the 60S ribosomal subunit); eEF1A:GTP:aminoacyl tRNA ternary complex formation (in Eukaryotic Translation Elongation)
Followed by: step 2

(2) Hydrolysis of eEF1A:GTP
Once the correct codon-anticodon match occurs between the mRNA and aa-tRNA, the decoding event triggers GTP hydrolysis on eEF1A. The resulting conformational change releases the aa-tRNA to the A-site, and GDP bound form of eEF1A is released from the ribosome.
This process is illustrated below with: an amino acyl-tRNA with an amino acid,a peptidyl-tRNA with a growing peptide and a ribosome with A,P and E sites to accommodate these two forms of tRNA.
80S:aminoacyl tRNA:mRNA:eEF1A:GTP => 80S:Met-tRNAi:mRNA:aminoacyl-tRNA + Pi + eEF1A:GDP
Compartment: cytosol
Catalyst: 80S ribosome, GTPase activity (EC 3.6.5.-)
Where:
  80S:Met-tRNAi:mRNA:aminoacyl-tRNA = complex of 80S:Met-tRNAi:mRNA, Aminoacyl-tRNA
  eEF1A:GDP = complex of EEF1A1, GDP
Evidence (PubMed): 6568109
Followed by: step 3
Leads on, in another pathway, to: Regeneration of eEF1A:GTP by eEF1B activity (in Eukaryotic Translation Elongation)

(3) Peptide transfer from P-site tRNA to the A-site tRNA
The A- and P-sites of the ribosome positions the aa-tRNA and peptidyl-tRNA such that a nucleophilic attack can occur between the amine group of the A-site aa-tRNA and the carbonyl group of the growing peptide chain on the P-site tRNA, resulting in the formation of a peptide bond. The carboxyl end of the peptide chain is uncoupled from the tRNA molecule in the P-site and forms a new peptide bond with the amino acid that is in the A-site.
This process is illustrated below with: a peptidyl-tRNA with a growing peptide,a deacylated tRNA with an -OH and a ribosome with A,P and E sites to accommodate these three forms of tRNA.
80S:Met-tRNAi:mRNA:aminoacyl-tRNA => Elongation complex with growing peptide chain
Compartment: cytosol
Catalyst: 80S ribosome, peptidyltransferase activity (EC 2.3.2.12)
Where:
  Elongation complex with growing peptide chain = complex of peptidyl-tRNA with elongated peptide, messenger RNA, 80S ribosome
Evidence (PubMed): 12297040, 1620067
Followed by: step 5

(4) GTP-binding activates eEF2
At the beginning of this reaction, 1 molecule of 'eEF2', and 1 molecule of 'GTP' are present. At the end of this reaction, 1 molecule of 'eEF2:GTP' is present.
This reaction takes place in the 'cytosol' (Guillot et al. 2013).
GTP + diphthamide EEF2 => eEF2:GTP
Compartment: cytosol
Where:
  diphthamide EEF2: with dipthamide at 715
  eEF2:GTP = complex of GTP, diphthamide EEF2
Evidence (PubMed): 8407925
Followed by: step 5

(5) Translocation of ribosome by 3 bases in the 3' direction
Following peptide bond formation, GTP-bound eEF2 catalyzes the translocation of the deacylated tRNA in the P-site and the peptidyl-tRNA in the A-site (the pre-translocation state) into the E- and P- sites (the post-translocation state), respectively. Thus, the mRNA advances by three bases to expose the next codon in the A-site. After translocation, GDP-bound eEF2 leaves the ribosome to allow another round of elongation. eEF2 is reactivated by the release of GDP and binds GTP for subsequent rounds.
This process is illustrated below with a peptidyl-tRNA with a growing peptide, a deacylated tRNA with an -OH and a ribosome with A,P and E sites to accommodate these three forms of tRNA is also shown.
Elongation complex with growing peptide chain + eEF2:GTP + eEF1A:GTP:aminoacyl-tRNA complex => eEF2:GDP + elongating polypeptide chain + 2 Pi + eEF1A:GDP
Compartment: cytosol
Where:
  eEF2:GDP = complex of GDP, diphthamide EEF2
  elongating polypeptide chain = complex of peptidyl-tRNA with elongated peptide, messenger RNA, 80S ribosome
Evidence (PubMed): 1703007, 1620067
Leads on, in another pathway, to: GTP bound eRF3:eRF1 complex binds the peptidyl tRNA:mRNA:80S Ribosome complex (in Eukaryotic Translation Termination)

Participating genes (94): EEF1A1, EEF2, FAU, J01866, M11167, RPL10, RPL10A, RPL10L, RPL11, RPL12, RPL13, RPL13A, RPL14, RPL15, RPL17, RPL18, RPL18A, RPL19, RPL21, RPL22, RPL22L1, RPL23, RPL23A, RPL24, RPL26, RPL26L1, RPL27, RPL27A, RPL28, RPL29, RPL3, RPL30, RPL31, RPL32, RPL34, RPL35, RPL35A, RPL36, RPL36A, RPL36AL, RPL37, RPL37A, RPL38, RPL39, RPL39L, RPL3L, RPL4, RPL41, RPL5, RPL6, RPL7, RPL7A, RPL8, RPL9, RPLP0, RPLP1, RPLP2, RPS10, RPS11, RPS12, RPS13, RPS14, RPS15, RPS15A, RPS16, RPS17, RPS18, RPS19, RPS2, RPS20, RPS21, RPS23, RPS24, RPS25, RPS26, RPS27, RPS27A, RPS27L, RPS28, RPS29, RPS3, RPS3A, RPS4X, RPS4Y1, RPS4Y2, RPS5, RPS6, RPS7, RPS8, RPS9, RPSA, UBA52, V00589, X03205